Pathway figure: Interactions of signaling by ER stress, oxidative stress, and cytokines with the pathways of autophagy: Induction of autophagy requires the assembly of Beclin-1 with class III PI 3 kinase (Vps34) and UVRAG
Paper: Modulation of Apoptosis Pathways by Oxidative Stress and Autophagy in β Cells. Maorong Wang, et al. Exp Diabetes Res. 2012;2012:647914. PMC3310197, F7
Text mining of the figure suggests these Homo sapiens genes: ATG12, ATG7, ATG10, ATG3, MTOR, UVRAG
Text mining of the figure suggests these Mus musculus genes: Atg12, Atg7, Atg10, Atg3, Mtor, Uvrag

Caption: Interactions of signaling by ER stress, oxidative stress, and cytokines with the pathways of autophagy: Induction of autophagy requires the assembly of Beclin-1 with class III PI 3 kinase (Vps34) and UVRAG. Rapamycin is an activator of autophagy as it is negatively regulated by class I PI 3 kinase through mammalin target of rapamycin (mTOR). The elongation step involves two ubiquitin-like conjugation system. ATG12 is activated by E1-like ATG7, transferred to E2-like ATG10 and conjugated to ATG5. Similarly, LC3-I is activated by E1-like ATG7, transferred to E2-like ATG3, and conjugated to phosphatidylethanolamine (PE). Inhibitors of autophagy include 3 methyl adenine which inhibits class III PI 3-K and bafilomycin A1 which inhibits the formation of autophagolysosome. Interaction of Bcl-2 with Beclin-1 keeps the autophagic pathway under control. CREB induces the expression of Bcl-2 which is downregulated by ER stress, oxidative stress and cytokines through JNK.
